Reaction: alpha,alpha-trehalose (MNXM1364185) + trehalose-trans-keto-di-mycolate (MNXM22163) = 2 trehalose-trans-keto-mono-mycolate (MNXM7834)
Mass and charge balanced.
Compounds:
- alpha,alpha-trehalose (MNXM1364185; chebi:16551), C12H22O11, charge 0, SMILES OC[C@H]1O[C@H](O[C@H]2O[C@H](CO)[C@@H](O)[C@H](O)[C@H]2O)[C@H](O)[C@@H](O)[C@@H]1O
- trehalose-trans-keto-di-mycolate (MNXM22163; metacycM:CPD1G-855), C184H354O17, charge 0, SMILES CCCCCCCCCCCCCCCCCCCCCCCCCCC(C(=O)OC[C@H]1O[C@H](O[C@H]2O[C@H](COC(=O)C(CCCCCCCCCCCCCCCCCCCCCCCCCC)[C@H](O)CCCCCCCCCCCCCCCCC3CC3C(C)CCCCCCCCCCCCCCCCC(=O)C(C)CCCCCCCCCCCCCCCCC)[C@@H](O)[C@H](O)[C@H]2O)[C@H](O)[C@@H](O)[C@@H]1O)[C@H](O)CCCCCCCCCCCCCCCCC1CC1C(C)CCCCCCCCCCCCCCCCC(=O)C(C)CCCCCCCCCCCCCCCCC
- trehalose-trans-keto-mono-mycolate (MNXM7834; metacycM:CPD1G-1354), C98H188O14, charge 0, SMILES CCCCCCCCCCCCCCCCCCCCCCCCCCC(C(=O)OC[C@H]1O[C@H](O[C@H]2O[C@H](CO)[C@@H](O)[C@H](O)[C@H]2O)[C@H](O)[C@@H](O)[C@@H]1O)[C@H](O)CCCCCCCCCCCCCCCCC1CC1C(C)CCCCCCCCCCCCCCCCC(=O)C(C)CCCCCCCCCCCCCCCCC

The same reaction in each source database:
- MetaCyc: 2 trehalose-trans-keto-mono-mycolate => trehalose-trans-keto-di-mycolate + alpha,alpha-trehalose
- ModelSEED: 2 trehalose-trans-keto-mono-mycolate = TRHL + trehalose-trans-keto-di-mycolate

Names: trehalose-trans-keto-mono-mycolate O-mycolyltransferase; RXN1G-1152.c; RXN1G-1152.p
EC numbers: 2.3.1; 2.3.1.-
Source identifiers: MetaCyc RXN1G-1152, ModelSEED rxn26548, ModelSEED rxn26549
MetaNetX MNXR123467
